RPRD1A: pathway-derived functional interactions
Reactome functional interaction network. Organism: Homo sapiens.

RPRD1A acts on [catalysis, same complex, shared input] ELL, ELL2, ELL3, ICE1, ICE2, INTS1, INTS10, INTS11, INTS12, INTS13, INTS14, INTS2, INTS3, INTS4, INTS5, INTS6, INTS7, INTS8, INTS9, NABP1, NABP2, ZC3H8.
RPRD1A is acted on by [activation] PCF11, SSU72, SUPT4H1, SUPT5H.
RPRD1A is functionally linked, without direction, to [same complex, shared input] CCNK, CCNT1, CCNT2, CDK7, CDK9, GTF2A1, GTF2A2, GTF2B, GTF2E1, GTF2E2, GTF2F1, GTF2F2, NCBP1, NCBP2, PHAX, POLR2A, POLR2B, POLR2C, POLR2D, POLR2E, POLR2F, POLR2G, POLR2H, POLR2I, POLR2J, POLR2K, POLR2L, POU2F1, POU2F2, RPAP2, RPRD2, SNAPC1, SNAPC2, SNAPC3, SNAPC4, SNAPC5, SP1, SRRT, TAF11, TAF13, TAF5, TAF6, TAF8, TAF9, TBP, ZNF143.